Organism: Homo sapiens
EC: 4.1.3.25, 3.1.2.30, 2.3.3.-, 2.3.3.9
Location: Mitochondrion (Potential)
General function: Involved in citrate (pro-3S)-lyase activity
Domains: HpcH_HpaI (PF03328)

Associated metabolites
Citric acid; Acetic acid; Magnesium

Gene Ontology
Component: citrate lyase complex; protein complex; macromolecular complex
Function: citrate (pro-3s)-lyase activity; oxo-acid-lyase activity; carbon-carbon lyase activity; catalytic activity; lyase activity
Process: metabolic process; cellular metabolic process; cellular aromatic compound metabolic process

References
PMID 14702039, PMID 15489334, PMID 15057823, PMID 11741334

Protein: Citrate lyase subunit beta-like protein, mitochondrial (gene CLYBL, UniProt Q8N0X4, HMDBP06047, locus 13q32); also called Citrate lyase beta-like